MNXR159328: 2-lysophosphatidylcholine O-acyl transferase (18:0/20:4(5Z,8Z,11Z,14Z))

Reaction: 1-18:0-2-lysophosphatidylcholine (MNXM1091651) + (5Z,8Z,11Z,14Z)-eicosatetraenoyl-CoA (MNXM1104493) = Phosphatidylcholine(18:0/20:4(5Z,8Z,11Z,14Z)) (MNXM1093758) + CoA (MNXM727276)
Not balanced or not checked.

The same reaction in each source database:
- BiGG LPCAT_STC_ARA_sn2_c (2-lysophosphatidylcholine O-acyl transferase (18:0/20:4(5Z,8Z,11Z,14Z))): Coenzyme A + Phosphatidylcholine(18:0/20:4(5Z,8Z,11Z,14Z)) = C20:4-CoA + 1-18:0-2-lysophosphatidylcholine
